EC 2.7.1.137: phosphatidylinositol 3-kinase (BRENDA) (part 2 of 10)
Reaction: ATP + 1-phosphatidyl-1D-myo-inositol = ADP + 1-phosphatidyl-1D-myo-inositol 3-phosphate
Natural substrates and products in Homo sapiens: ATP + phosphatidylinositol-4-phosphate -> ADP + phosphatidylinositol-3,4-bisphosphate (synthesis of a second messenger, enzyme is involved in several cellular signaling processes important for cell growth and survival, cell differentiation and motility) [Alaimo 2005]; ATP + phosphatidylinositol-4,5-bisphosphate -> ADP + phosphatidylinositol-3,4,5-trisphosphate [Jones 2005]; ATP + phosphatidylinositol 4,5-bisphosphate -> ADP + phosphatidylinositol 3,4,5-trisphosphate (class I enzyme, preferred substrate in vivo, physiologic regulation and mode of action) [Anderson 2003]; the enzyme 3'-phosphorylates the inositol head group of membrane phosphoinositides, isozymes are subject to differential regulation and may play distinct roles in the cell, the enzyme is involved in many cellular responses important in pathogenesis of disease [Anderson 2003]; the enzyme is involved in cytokin-stimulated cell migration [Curnock 2003]; ATP + phosphatidylinositol-4,5-bisphosphate -> ADP + phosphatidylinositol-3,4,5-trisphosphate (class Ia isozyme) [Meier 2004]; ATP + 1-phosphatidylinositol -> ADP + phosphatidylinositol 3-phosphate (hVps34 plays a major role in generating phosphatidylinositol 3-phosphate for internal vesicle formation in multivesicular/late endosomes. The findings also unexpectedly suggest that other wortmannin-sensitive kinases and/or polyphosphoinositide phosphatases may be able to compensate for the loss of hVps34 and maintain phosphatidylinositol 3-phosphate levels required for vesicular trafficking in the early endocytic pathway or the trans-Golgi network) [Johnson 2006]; interaction between Beclin and hVps34 PI 3-kinase is essential for engagement of hVps34 in the process of macroautophagy, but is dispensable for the normal function of hVps34 in endocytic trafficking or lysosomal enzyme sorting [Zeng 2006]; PI 3-kinase signaling in proliferating cells regulates a novel program of gene expression, which is distinct from that induced by growth factor stimulation of quiescent cells. The expression program controlled by continuous PI 3-kinase signaling in proliferating cells is enriched in genes that regulate cell survival and is mediated in large part by FOXO and RelB transcription factors [Terragni 2008]; the phosphatidylinositol 3-kinase/Akt signaling pathway is required for regulation of tissue inhibitor of metalloproteinases-3 gene expression by TGF-beta in human chondrocytes [Qureshi 2007]; anthocyanins from black soybean seed coats inhibit UVB-induced inflammatory cylooxygenase-2 gene expression and PGE2 production through regulation of the nuclear factor-kappaB and phosphatidylinositol 3-kinase/Akt pathway [Tsoyi 2008]
Natural substrates and products in Homo sapiens: AMP-activated protein kinase, activated by energy depletion, inhibits cell survival by binding to and phosphorylating insulin receptor substrate-1 at Ser-794. Phosphorylation of insulin receptor substrate-1 at this site inhibits phosphatidylinositol 3-kinase/Akt signaling, suppresses the mitochondrial membrane potential, and promotes apoptosis [Tzatsos 2007]; Hsp27 antagonizes Bax-mediated mitochondrial injury and apoptosis by promoting Akt activation via a PI3-kinase-dependent mechanism [Havasi 2008]; IL-2-induced PI3K activation limits IL-17RA gene expression. Blockade of the PI3K pathway but not p70S6K leads to up-regulation of IL-17RA [Lindemann 2008]; IGF-I regulates the expression of FLIP in FRTL cells by activating the PI3K/NF-kB cascade [Ren 2007]; mTOR inhibition increases eIF4E phosphorylation through a PI3K-dependent and Mnk-mediated mechanism [Wang 2007]; effects of the specific PI3K inhibitor LY294002 on Kv1.5 channels, wild-type and mutant, are independent of the effects on PI3K activity, overview [Wu 2009]; ATP + 1-phosphatidyl-1D-myo-inositol -> ADP + 1-phosphatidyl-1D-myo-inositol 3-phosphate (catalyzed by class I and III, and probably by class II enzymes, overview. PI3K is part of the plasma membrane E-cadherin signaling complex) [Rivard 2009]; the enzyme is activated and associated to E-cadherin complexes, the assembly is mediated by docking proteins, e.g. beta-catenin, gamma-catenin, and Dlg, and involves c-SRC. Cell-cell adhesion induces c-SRC recruitment and E-cadherin complex assembly as well as activity of PI3K, regulatory and molecular mechanism, overview. PI3K, stimulated by E-cadherin adhesion, activates PKB/Akt [Rivard 2009]; ATP + 1-phosphatidyl-1D-myo-inositol -> ADP + 1-phosphatidyl-1D-myo-inositol 3-phosphate [Wang 2009, Scholl 2008, Venkatareddy 2016, Backer 2016]; Vps34, p150, Beclin 1, Atg14, and UVRAG form two distinct class III phosphatidylinositol 3-kinase complexes, overview. Atg14 interacts with Beclin 1 and Vps34 but not with UVRAG, the coiled-coil region of Atg14 required for binding with Vps34 and Beclin 1 is essential for autophagy [Itakura 2008]; PI3K specifically interacts with retinoblastoma protein through the unique NH2 terminus of its regulatory subunit p55PIK, peptide N24. This interaction is critical for cell proliferation and cell cycle progression [Hu 2008]; class III PI3K Vps34p is associated with Vsp15 [Marwick 2010]
Substrates and products in Homo sapiens: ATP + 1-phosphatidylinositol -> ADP + phosphatidylinositol 3-phosphate [Vanhaesebroeck 1997, Arcaro 2000, Arcaro 1998, Axelsson 2000, Bavelloni 1999, Baynes 2000, Beckwith 1996, Blondeau 2000, Chantry 1997, Dadi 1994, Domin 1997, Hardy 2000, Hauert 2002, Herrera-Velit 1996, Knall 1996, Krymskaya 1999, Liang 1996, Marshall 2002, Pellegatta 1998, Phillips 1998, Rondinone 2000, Stoyanov 1995, Volinia 1995, Yu 1999, Zhou 2001]; ATP + 1-phosphatidylinositol -> ADP + phosphatidylinositol 3-phosphate [Zini 1996, Brown 1997, McWhirter 1993, Rozycka 1998, Stirdivant 1997, Volinia 1994, Johnson 2006, Xie 2008, Mitchell 2007]; ATP + phosphatidylinositol 4,5-bisphosphate -> ADP + phosphatidylinositol 3,4,5-trisphosphate (no activity) [Arcaro 1998, Volinia 1995]; ATP + phosphatidylinositol 4-phosphate -> ADP + phosphatidylinositol 3,4-bisphosphate [Arcaro 1998]; ATP + phosphatidylinositol 4-phosphate -> ADP + phosphatidylinositol 3,4-bisphosphate (no activity) [Volinia 1995]; ATP + phosphatidylinositol-4,5-bisphosphate -> ADP + phosphatidylinositol-3,4,5-trisphosphate [Alaimo 2005]; ATP + phosphatidylinositol-4-phosphate -> ADP + phosphatidylinositol-3,4-bisphosphate [Alaimo 2005]; ATP + phosphatidylinositol-4,5-bisphosphate -> ADP + phosphatidylinositol-3,4,5-trisphosphate (from rat liver and bovine erythrocyte and brain, substrate specificities, free or membrane anchored, phosphorylated phosphatidylinositol is poorer substrate than nonphosphorlyated, overview) [Jones 2005]; ATP + phosphatidylinositol -> ADP + phosphatidylinositol 3-phosphate (class I enzyme, preferred substrate of the class III enzyme) [Anderson 2003]; ATP + phosphatidylinositol 4,5-bisphosphate -> ADP + phosphatidylinositol 3,4,5-trisphosphate (class I enzyme, preferred substrate of the class I enzyme) [Anderson 2003]; ATP + phosphatidylinositol 4-phosphate -> ADP + phosphatidylinositol 3,4-bisphosphate (class I enzyme, preferred substrate of the class II enzyme) [Anderson 2003]; the enzyme interacts with other proteins and substrates via the pleckstrin homology PH domain [Anderson 2003]; PI3K family plays a prominent role in various inflammatory cells by controlling cell growth, differentiation, survival, proliferation, migration, and mediator production (such as cytokines) through its downstream components [Ito 2007]; PI3K binds PD1 peptide, a 12-residue proline-rich peptide HSKRPLPPLPSL, and PD1R peptide, at the SH3 domain with type I ligand orientation of the bound peptide with an extended conformation where the central portion forms a left-handed type II polyproline, PPII, helix. The residue at anchor position P-3 is a tyrosine [Batra-Safferling 2009]
Substrates and products in Homo sapiens: ATP + 1-phosphatidyl-1D-myo-inositol -> ADP + 1-phosphatidyl-1D-myo-inositol 3-phosphate [Rivard 2009]; the enzyme also catalyzes the reactions of EC 2.7.1.68, 1-phosphatidylinositol-4-phosphate 5-kinase, and EC 2.7.1.67, 1-phosphatidylinositol 4-kinase [Rivard 2009]; PI3-kinase activity is not required for starvation-induced Atg14 puncta formation [Itakura 2008]; ATP + 1-phosphatidyl-1D-myo-inositol -> ADP + 1-phosphatidyl-1D-myo-inositol 3-phosphate (phosphorylation of phosphatidylinositol at the 3'-position on the inositol ring) [Backer 2016]
Cofactors in Homo sapiens: ATP (binding site structure, a single conserved residue 884, termed the gatekeeper, controls the sensitivity to a wide range of small molecule inhibitors, inhibitor resistance is conferred by a large resiude at this position, e.g. isoleucine, whereas a small amino acid at this position like alanine, glycine, or threonine renders the enzyme sensitive for inhibition by small molecule drugs, the effect can be reversed by mutation of residue C838 to valine or isoleucine) [Alaimo 2005]; ATP [Jones 2005, Anderson 2003, Meier 2004, Mostefai 2008, Ding 2008, Liu 2010, Kang 2010, Rivard 2009, Kinoshita 2008, Wang 2009, Scholl 2008, McLaughlin 2008, Lau 2008, Ayral-Kaloustian 2009, Akashi 2009, Venkatareddy 2016, Backer 2016]
Metals and ions in Homo sapiens: Ca2+ (essential divalent cation in lipid kinase assays) [Arcaro 2000]; Ca2+ (can use either MgATP2- or CaATP2-) [Arcaro 1998]; Mg2+ (can use either MgATP2- or CaATP2-) [Arcaro 1998]; Mg2+ [Alaimo 2005, Meier 2004, Liu 2010, Wang 2009, Scholl 2008, Backer 2016]; Mg2+ (required) [Venkatareddy 2016]
Activators (+) in Homo sapiens: b2-integrins activate the tyrosine kinases p58c-fgr and p59/61hck and causes them to associate with the p85 subunit of PtdIns 3-kinase. Thus, even if PtdIns 3-kinase is not activated by p21ras, it can maintain full enzyme activity due to the interaction with p58c-fgr or p59/61hck [Axelsson 2000]; direct association with the activated IL-1 receptor [Bavelloni 1999]; both anti-IgM and anti-IgD stimulation results in an increase in the anti-phosphotyrosine-precipitable PI3K activity [Beckwith 1996]; oleate (activates) [Hardy 2000]; EGF stimulates phosphatidylinositol 3-kinase in human airway smooth muscle cells [Krymskaya 1999]; insulin differentially stimulates phosphatidylinositol 3-kinase activity [Rondinone 2000]; phosphoinositide-3 kinase isotype p110g is activated in vitro by both the alpha and betagamma subunits of heterotrimeric GTP-binding proteins [Stoyanov 1995]; p110 gamma enzyme is activated in vitro by both the alpha and beta gamma subunits of heterotrimeric guanosine triphosphate-binding proteins and does not interact with p85 [Stoyanov 1995]; vascular endothelial growth factor activates phosphatidylinositol 3-kinase in human umbilical vein endothelial cells. Activities of ERK, PI 3-kinase, and p70 S6 kinase are essential for vascular endothelial growth factor-induced human umbelical vein proliferation [Yu 1999]; microparticles, membrane vesicles released during cell activation and apoptosis, activate pathways related to NO and reactive oxygen species productions through PI3K, xanthine oxidase, and NF-kappaB pathways, overview [Mostefai 2008]; monosodium urate (interaction of monosodium urate crystals with human neutrophils leads to the stimulation of class Ia PI-3Ks by a mechanism that is dependent on the tyrosine kinase Syk. The activation of PI-3Ks by monosodium urate crystals is a critical element regulating phospholipase D activation and degranulation of human neutrophils) [Popa-Nita 2007]; morphine (morphine treatment enhances the level of phosphorylated, rather than unphosphorylated, PI3K and AKT, which are synchronously recruited to membrane. Levels of PTEN and p53, which are negative regulators of these signal molecules, are reduced, and as a result, the interaction between PTEN and p53 is completely interrupted) [Liu 2010]; bone morphogenetic protein-2 (activates Akt phopshorylation by PI3K. Cell treatment with BMP-2 exhibits dramatic changes in cell morphology, from a cuboid, epithelial-like shape to a spindle, fibroblastic-like appearance, consistent with epithelial-mesenchymal transition, EMT, overview) [Kang 2010]
Activators (+) in Homo sapiens: beta-catenin (tyrosine-phopshorylated) [Rivard 2009]; c-Src [Rivard 2009]; Dlg (tyrosine-phopshorylated) [Rivard 2009]; the enzyme is activated and associated to E-cadherin complexes, the assembly is mediated by docking proteins, e.g. beta-catenin, gamma-catenin, and Dlg, and involves c-SRC. Cell-cell adhesion induces c-SRC recruitment and E-cadherin complex assembly as well as activity of PI3K, regulatory and molecular mechanism, overview. Interaction of docking proteins via the p85 subunit of PI3K [Rivard 2009]; Ron kinase (Ron plays an essential role in maintaining malignant phenotypes of colon cancer cells through regulating mutant PI3K activity) [Wang 2009]; Syk (protein kinase Syk associates with clathrin and mediates phosphatidylinositol 3-kinase activation during human rhinovirus internalization in leukocytes) [Lau 2008]; pioglitazone (a thiazolidinedione, activates PI3K 2-2.5fold at 0.002-0.010 mM, activates adiponectin secretion from adipocytes in vivo) [Pereira 2008]; p38 mitogen-activated protein kinase (activates PI3K, and proteasome inactivation promotes p38 mitogen-activated protein kinase-dependent phosphatidylinositol 3-kinase activation in retinal piment epithelial cells) [Fernandes 2009]; insulin-like growth factor-I (strongly stimulates insulin receptor substrate-1-associated phosphatidylinositol 3-kinase activity about 54fold and total phosphatidylinositol 3-kinase activity abozut 6fold) [Karam 2012]; Beclin-limited model of Vps34 activation, overview. Activation of Vps34 during autophagy involves the regulated assembly of Vps34 Complex I and Complex II, driven by the release of sequestered Beclin-1 to form complexes with Vps34, Vps15 and either Atg14 or UVRAG. The availability of Beclin-1 is rate-limiting for the formation of productive Vps34 complexes [Backer 2016]
Inhibitors (-) in Homo sapiens: Wortmannin (PI3K-C2a is refractory to) [Arcaro 2000]; Wortmannin (at nanomolar levels) [Arcaro 1998]; Wortmannin [Beckwith 1996, Hardy 2000, Qureshi 2007, Rivard 2009, Scholl 2008, Pereira 2008]; Wortmannin (phosphoinositide 3-kinase with a C2 domain displays reduced sensitivity to the inhibitor wortmannin) [Domin 1997]; LY294002 [Hardy 2000, Tamburini 2008, Qureshi 2007, Mostefai 2008, Ren 2007, Ding 2008, Kang 2010, Rivard 2009, Scholl 2008, Fernandes 2009, Chan 2009]; palmitate [Hardy 2000]; no inhibition by resveratrol, i.e. 3,4',5-trihydroxystilbene, which is an inhibitor of type II phosphatidylinositol 4-kinase [Srivastava 2005]; 2-morpholin-4-yl-3-phenylchromen-4-one (weak inhibition, IC50 is above 0.2 mM for the recombinant wild-type enzyme and for the recombinant mutant C838V/I848A) [Alaimo 2005]; 2-morpholin-4-yl-3-propylchromen-4-one (IC50 is 0.0031 mM for the recombinant wild-type enzyme and 0.068 mM for the recombinant mutant C838V/I848A) [Alaimo 2005]; 3-benzyl-2-morpholin-4-yl-chromen-4-one (weak inhibition, IC50 is above 0.2 mM for the recombinant wild-type enzyme and for the recombinant mutant C838V/I848A) [Alaimo 2005]; 3-butyl-2-morpholin-4-yl-chromen-4-one (IC50 is 0.025 mM for the recombinant wild-type enzyme and 0.048 mM for the recombinant mutant C838V/I848A) [Alaimo 2005]; 3-ethyl-2-morpholin-4-yl-chromen-4-one (IC50 is 0.028 mM for the recombinant wild-type enzyme and 0.0044 mM for the recombinant mutant C838V/I848A) [Alaimo 2005]; 3-isopropyl-2-morpholin-4-yl-chromen-4-one (IC50 is 0.051 mM for the recombinant wild-type enzyme and more than 0.2 mM for the recombinant mutant C838V/I848A) [Alaimo 2005]; 3-methyl-2-morpholin-4-yl-chromen-4-one (IC50 is 0.033 mM for the recombinant wild-type enzyme and 0.040 mM for the recombinant mutant C838V/I848A) [Alaimo 2005]; LY292223 (i.e. 2-morpholin-4-yl-chromen-4-one, IC50 is 0.0026 mM for the recombinant wild-type enzyme and 0.025 mM for the recombinant mutant C838V/I848A) [Alaimo 2005]; LY294002 (IC50 is 0.0011 mM for the recombinant wild-type enzyme and for the recombinant mutant C838V/I848A) [Alaimo 2005]; LY294002 (the inhibitor activates autophagy and induces apoptosis through p53 pathway in gastric cancer cell line SGC7901) [Xing 2008]; LY294002 (could suppress leukemia cell invasion and migration at least in part through up-regulation of Egr-1, independent of its PI3 K-Akt inhibitory activity) [Liu 2008]; IC87114 [Tamburini 2008]; LY294002 (inhibition of PI3K by LY294002 broadly sensitizes wild-type and mutant PTEN glioblastoma cells to both death receptor and chemotherapy-induced apoptosis) [Opel 2008]

References:
[Vanhaesebroeck 1997] Vanhaesebroeck, B.; Welham, M.J.; Kotani, K.; Stein, R.; Warne, P.H.; Zvelebil, M.J.; Higashi, K.; Volinia, S.; Downward, J.; Waterfield, M.D. P110delta, a novel phosphoinositide 3-kinase in leukocytes (1997), Proc. Natl. Acad. Sci. USA, 94, 4330-4335.
[Arcaro 2000] Arcaro, A.; Zvelebil, M.J.; Wallasch, C.; Ullrich, A.; Waterfield, M.D.; Domin, J. Class II phosphoinositide 3-kinases are downstream targets of activated polypeptide growth factor receptors (2000), Mol. Cell. Biol., 20, 3817-3830.
[Arcaro 1998] Arcaro, A.; Volinia, S.; Zvelebil, M.J.; Stein, R.; Watton, S.J.; Layton, M.J.; Gout, I.; Ahmadi, K.; Downward, J.; Waterfield, M.D. Human phosphoinositide 3-kinase C2b, the role of calcium and the C2 domain in enzyme activity (1998), J. Biol. Chem., 273, 33082-33090.
[Axelsson 2000] Axelsson, L.; Hellberg, C.; Melander, F.; Smith, D.; Zheng, L.; Andersson, T. Clustering of b2-Integrins on Human Neutrophils Activates Dual Signaling Pathways to PtdIns 3-Kinase (2000), Exp. Cell Res., 256, 257-263.
[Bavelloni 1999] Bavelloni, A.; Santi, S.; Sirri, A.; Riccio, M.; Faenza, I.; Zini, N.; Cecchi, S.; Ferri, A.; Auron, P.; Maraldi, N.M.; Marmiroli, S. Phosphatidylinositol 3-kinase translocation to the nucleus is induced by interleukin 1 and prevented by mutation of interleukin 1 receptor in human osteosarcoma Saos-2 cells (1999), J. Cell Sci., 112, 631-640.
[Baynes 2000] Baynes, K.C.R.; Beeton, C.A.; Panayotou, G.; Stein, R.; Soos, M.; Hansen, T.; Simpson, H.; O'Rahilly, S.; Shepherd, P.R.; Whitehead, J.P. Natural variants of human p85a phosphoinositide 3-kinase in severe insulin resistance: a novel variant with impaired insulin-stimulated lipid kinase activity (2000), Diabetologia, 43, 321-331.
[Beckwith 1996] Beckwith, M.; Fenton, R.G.; Katona, I.M.; Longo, D.L. Phosphatidylinositol-3-kinase activity is required for the anti-Ig-mediated growth inhibition of a human b-lymphoma cell line (1996), Blood, 87, 202-210.
[Blondeau 2000] Blondeau, F.; Laporte, J.; Bodin, S.; Superti-Furga, G.; Payrastre, B.; Mandel, J.L. Myotubularin, a phosphatase deficient in myotubular myopathy, acts on phosphatidylinositol 3-kinase and phosphatidylinositol 3-phosphate pathway (2000), Hum. Mol. Genet., 9, 2223-2229.
[Chantry 1997] Chantry, D.; Vojtek, A.; Kashishian, A.; Holtzman, D.A.; Wood, C.; Gray, P.W.; Cooper, J.A.; Hoekstra, M.F. p110delta, a novel phosphatidylinositol 3-kinase catalytic subunit that associates with p85 and is expressed predominantly in leukocytes (1997), J. Biol. Chem., 272, 19236-19241.
[Dadi 1994] Dadi, H.; Ke, S.; Roifman, C.M. Activation of phosphatidylinositol-3 kinase by ligation of the interleukin-7 receptor is dependent on protein tyrosine kinase activity (1994), Blood, 84, 1579-1586.
[Domin 1997] Domin, J.; Pages, F.; Volinia, S.; Rittenhouse, S.E.; Zvelebil, M.J.; Stein, R.C.; Waterfield, M.D. Cloning of a human phosphoinositide 3-kinase with a C2 domain that displays reduced sensitivity to the inhibitor wortmannin (1997), Biochem. J., 326, 139-147.
[Hardy 2000] Hardy, S.; Langelier, Y.; Prentki, M. Oleate activates phosphatidylinositol 3-kinase and promotes proliferation and reduces apoptosis of MDA-MB-231 breast cancer cells, whereas palmitate has opposite effects (2000), Cancer Res., 60, 6353-6358.
[Hauert 2002] Hauert, A.B.; Martinelli, S.; Marone, C.; Niggli, V. Differentiated HL-60 cells are a valid model system for the analysis of human neutrophil migration and chemotaxis (2002), Int. J. Biochem. Cell Biol., 34, 838-854.
[Herrera-Velit 1996] Herrera-Velit, P.; Reiner, N.E. Bacterial lipopolysaccharide induces the association and coordinate activation of p53/56lyn and phosphatidylinositol 3-kinase in human monocytes (1996), J. Immunol., 156, 1157-1165.
[Knall 1996] Knall, C.; Young, S.; Nick, J.A.; Buhl, A.M.; Worthen, G.S.; Johnson, G.L. Interleukin-8 regulation of the Ras/Raf/mitogen-activated protein kinase pathway in human neutrophils (1996), J. Biol. Chem., 271, 2832-2838.
[Krymskaya 1999] Krymskaya, V.P.; Hoffman, R.; Eszterhas, A.; Kane, S.; Ciocca, V.; Panettieri, R.A., Jr. EGF activates ErbB-2 and stimulates phosphatidylinositol 3-kinase in human airway smooth muscle cells (1999), Am. J. Physiol., 276, L246-L255.
[Liang 1996] Liang, J.; Chen, J.K.; Schreiber, S.L.; Clardy, J. Crystal structure of PI3K SH3 domain at 2.0.ANG. resolution (1996), J. Mol. Biol., 257, 632-643.
[Marshall 2002] Marshall, A.J.; Krahn, A.K.; Ma, K.; Duronio, V.; Hou, S. TAPP1 and TAPP2 are targets of phosphatidylinositol 3-kinase signaling in B cells: sustained plasma membrane recruitment triggered by the B-cell antigen receptor (2002), Mol. Cell. Biol., 22, 5479-5491.
[Pellegatta 1998] Pellegatta, F.; Chierchia, S.L.; Zocchi, M.R. Functional association of platelet endothelial cell adhesion molecule-1 and phosphoinositide 3-kinase in human neutrophils (1998), J. Biol. Chem., 273, 27768-27771.
[Phillips 1998] Phillips, W.A.; St.Clair, F.; Munday, A.D.; Thomas, R.J.S.; Mitchell, C.A. Increased levels of phosphatidylinositol 3-kinase activity in colorectal tumors (1998), Cancer, 83, 41-47.
[Rondinone 2000] Rondinone, C.M.; Carvalho, E.; Rahn, T.; Manganiello, V.C.; Degerman, E.; Smith, U.P. Phosphorylation of PDE3B by phosphatidylinositol 3-kinase associated with the insulin receptor (2000), J. Biol. Chem., 275, 10093-10098.
[Stoyanov 1995] Stoyanov, B.; Volinia, S.; Hanck, T.; Rubio, I.; Loubtchenkov, M.; Malek, D.; Stoyanova, S.; Vanhaesebroeck, B.; Dhand, R.; et al. Cloning and characterization of a G protein-activated human phosphoinositide-3 kinase (1995), Science, 269, 690-693.
[Volinia 1995] Volinia, S.; Dhand, R.; Vanhaesebroeck, B.; MacDougall, L.; Stein, R.; Zvelebil, M.J.; Domin, J.; Panaretou, C.; Waterfield, M.D. A human phosphatidylinositol 3-kinase complex related to the yeast Vps34p-Vps15p protein sorting system (1995), EMBO J., 14, 3339-3348.
[Yu 1999] Yu, Y.; Sato, J.D. MAP kinases, phosphatidylinositol 3-kinase, and p70 S6 kinase mediate the mitogenic response of human endothelial cells to vascular endothelial growth factor (1999), J. Cell. Physiol., 178, 235-246.
[Zhou 2001] Zhou, J.H.; Broussard, S.R.; Strle, K.; Freund, G.G.; Johnson, R.W.; Dantzer, R.; Kelley, K.W. IL-10 inhibits apoptosis of promyeloid cells by activating insulin receptor substrate-2 and phosphatidylinositol 3'-kinase (2001), J. Immunol., 167, 4436-4442.
[Zini 1996] Zini, N.; Ognibene, A.; Bavelloni, A.; Santi, S.; Sabatelli, P.; Baldini, N.; Scotlandi, K.; Serra, M.; Maraldi, N.M. Cytoplasmic and nuclear localization sites of phosphatidylinositol 3-kinase in human osteosarcoma sensitive and multidrug-resistant Saos-2 cells (1996), Histochem. Cell Biol., 106, 457-464.
[Brown 1997] Brown, R.A.; Ho, L.K.; Weber-Hall, S.J.; Shipley, J.M.; Fry, M.J. Identification and cDNA cloning of a novel mammalian C2 domain-containing phosphoinositide 3-kinase, HsC2-PI3K (1997), Biochem. Biophys. Res. Commun., 233, 537-544.
[McWhirter 1993] McWhirter, J.R.; Galasso, D.L.; Wang, J.Y. A coiled-coil oligomerization domain of Bcr is essential for the transforming function of Bcr-Abl oncoproteins (1993), Mol. Cell. Biol., 13, 7587-7595.
[Rozycka 1998] Rozycka, M.; Lu, Y.J.; Brown, R.A.; Lau, M.R.; Shipley, J.M.; Fry, M.J. cDNA cloning of a third human C2-domain-containing class II phosphoinositide 3-kinase, PI3K-C2gamma, and chromosomal assignment of this gene (PIK3C2G) to 12p12 (1998), Genomics, 54, 569-574.
[Stirdivant 1997] Stirdivant, S.M.; Ahern, J.; Conroy, R.R.; Barnett, S.F.; Ledder, L.M.; Oliff, A.; Heimbrook, D.C. Cloning and mutagenesis of the p110 alpha subunit of human phosphoinositide 3'-hydroxykinase (1997), Bioorg. Med. Chem., 5, 65-74.
[Volinia 1994] Volinia, S.; Hiles, I.; Ormondroyd, E.; Nizetic, D.; Antonacci, R.; Rocchi, M.; Waterfield, M.D. Molecular cloning, cDNA sequence, and chromosomal localization of the human phosphatidylinositol 3-kinase p110 alpha (PIK3CA) gene (1994), Genomics, 24, 472-477.
[Srivastava 2005] Srivastava, R.; Ratheesh, A.; Gude, R.K.; Rao, K.V.K.; Panda, D.; Subrahmanyam, G. Resveratrol inhibits type II phosphatidylinositol 4-kinase: A key component in pathways of phosphoinositide turn over (2005), Biochem. Pharmacol., 70, 1048-1055.
[Alaimo 2005] Alaimo, P.J.; Knight, Z.A.; Shokat, K.M. Targeting the gatekeeper residue in phosphoinositide 3-kinases (2005), Bioorg. Med. Chem., 13, 2825-2836.
[Jones 2005] Jones, D.R.; Paneda, C.; Villar, A.V.; Alonso, A.; Goni, F.M.; Butikofer, P.; Brodbeck, U.; Shepherd, P.R.; Varela-Nieto, I. Phosphorylation of glycosyl-phosphatidylinositol by phosphatidylinositol 3-kinase changes its properties as a substrate for phospholipases (2005), FEBS Lett., 579, 59-65.
[Anderson 2003] Anderson, K.E.; Jackson, S.P. Class I phosphoinositide 3-kinases (2003), Int. J. Biochem. Cell Biol., 35, 1028-1033.
[Curnock 2003] Curnock, A.P.; Ward, S.G. Development and characterization of tetracycline-regulated phosphoinositide 3-kinase mutants: assessing the role of multiple phosphoinositide 3-kinases in chemokine signaling (2003), J. Immunol. Methods, 273, 29-41.
[Meier 2004] Meier, T.I.; Cook, J.A.; Thomas, J.E.; Radding, J.A.; Horn, C.; Lingaraj, T.; Smith, M.C. Cloning, expression, purification, and characterization of the human Class Ia phosphoinositide 3-kinase isoforms (2004), Protein Expr. Purif., 35, 218-224.
[Johnson 2006] Johnson, E.E.; Overmeyer, J.H.; Gunning, W.T.; Maltese, W.A. Gene silencing reveals a specific function of hVps34 phosphatidylinositol 3-kinase in late versus early endosomes (2006), J. Cell Sci., 119, 1219-1232.
[Zeng 2006] Zeng, X.; Overmeyer, J.H.; Maltese, W.A. Functional specificity of the mammalian Beclin-Vps34 PI 3-kinase complex in macroautophagy versus endocytosis and lysosomal enzyme trafficking (2006), J. Cell Sci., 119, 259-270.
[Xing 2008] Xing, C.; Zhu, B.; Liu, H.; Yao, H.; Zhang, L. Class I phosphatidylinositol 3-kinase inhibitor LY294002 activates autophagy and induces apoptosis through p53 pathway in gastric cancer cell line SGC7901 (2008), Acta Biochim. Biophys. Sin. (Shanghai), 40, 194-201.
[Liu 2008] Liu, P.; Xu, B.; Li, J.; Lu, H. LY294002 inhibits leukemia cell invasion and migration through early growth response gene 1 induction independent of phosphatidylinositol 3-kinase-Akt pathway (2008), Biochem. Biophys. Res. Commun., 377, 187-190.
[Tamburini 2008] Tamburini, J.; Chapuis, N.; Bardet, V.; Park, S.; Sujobert, P.; Willems, L.; Ifrah, N.; Dreyfus, F.; Mayeux, P.; Lacombe, C.; Bouscary, D. Mammalian target of rapamycin (mTOR) inhibition activates phosphatidylinositol 3-kinase/Akt by up-regulating insulin-like growth factor-1 receptor signaling in acute myeloid leukemia: rationale for therapeutic inhibition of both pathways (2008), Blood, 111, 379-382.
[Terragni 2008] Terragni, J.; Graham, J.R.; Adams, K.W.; Schaffer, M.E.; Tullai, J.W.; Cooper, G.M. Phosphatidylinositol 3-kinase signaling in proliferating cells maintains an anti-apoptotic transcriptional program mediated by inhibition of FOXO and non-canonical activation of NFkappaB transcription factors (2008), BMC Cell Biol., 9, 6.
[Opel 2008] Opel, D.; Westhoff, M.A.; Bender, A.; Braun, V.; Debatin, K.M.; Fulda, S. Phosphatidylinositol 3-kinase inhibition broadly sensitizes glioblastoma cells to death receptor- and drug-induced apoptosis (2008), Cancer Res., 68, 6271-6280.
[Qureshi 2007] Qureshi, H.Y.; Ahmad, R.; Sylvester, J.; Zafarullah, M. Requirement of phosphatidylinositol 3-kinase/Akt signaling pathway for regulation of tissue inhibitor of metalloproteinases-3 gene expression by TGF-beta in human chondrocytes (2007), Cell. Signal., 19, 1643-1651.
[Tsoyi 2008] Tsoyi, K.; Park, H.B.; Kim, Y.M.; Chung, J.I.; Shin, S.C.; Lee, W.S.; Seo, H.G.; Lee, J.H.; Chang, K.C.; Kim, H.J. Anthocyanins from black soybean seed coats inhibit UVB-induced inflammatory cylooxygenase-2 gene expression and PGE2 production through regulation of the nuclear factor-kappaB and phosphatidylinositol 3-kinase/Akt pathway (2008), J. Agric. Food Chem., 56, 8969-8974.
[Tzatsos 2007] Tzatsos, A.; Tsichlis, P.N. Energy depletion inhibits phosphatidylinositol 3-kinase/Akt signaling and induces apoptosis via AMP-activated protein kinase-dependent phosphorylation of IRS-1 at Ser-794 (2007), J. Biol. Chem., 282, 18069-18082.
[Havasi 2008] Havasi, A.; Li, Z.; Wang, Z.; Martin, J.L.; Botla, V.; Ruchalski, K.; Schwartz, J.H.; Borkan, S.C. Hsp27 inhibits Bax activation and apoptosis via a phosphatidylinositol 3-kinase-dependent mechanism (2008), J. Biol. Chem., 283, 12305-12313.
[Lindemann 2008] Lindemann, M.J.; Hu, Z.; Benczik, M.; Liu, K.D.; Gaffen, S.L. Differential regulation of the IL-17 receptor by gammac cytokines: inhibitory signaling by the phosphatidylinositol 3-kinase pathway (2008), J. Biol. Chem., 283, 14100-14108.
[Mostefai 2008] Mostefai, H.A.; Agouni, A.; Carusio, N.; Mastronardi, M.L.; Heymes, C.; Henrion, D.; Andriantsitohaina, R.; Martinez, M.C. Phosphatidylinositol 3-kinase and xanthine oxidase regulate nitric oxide and reactive oxygen species productions by apoptotic lymphocyte microparticles in endothelial cells (2008), J. Immunol., 180, 5028-5035.
[Popa-Nita 2007] Popa-Nita, O.; Rollet-Labelle, E.; Thibault, N.; Gilbert, C.; Bourgoin, S.G.; Naccache, P.H. Crystal-induced neutrophil activation. IX. Syk-dependent activation of class Ia phosphatidylinositol 3-kinase (2007), J. Leukoc. Biol., 82, 763-773.
[Ren 2007] Ren, M.; Guan, Q.; Zhong, X.; Gong, B.; Sun, Y.; Xin, W.; Guo, J.; Wang, H.; Gao, L.; Zhao, J. Phosphatidylinositol 3-kinase/nuclear factor-kappaB signaling pathway is involved in the regulation of IGF-I on Fas-associated death domain-like interleukin-1-converting enzyme-inhibitory protein expression in cultured FRTL thyroid cells (2007), J. Mol. Endocrinol., 38, 619-625.
[Ito 2007] Ito, K.; Caramori, G.; Adcock, I.M. Therapeutic potential of phosphatidylinositol 3-kinase inhibitors in inflammatory respiratory disease (2007), J. Pharmacol. Exp. Ther., 321, 1-8.
[Wang 2007] Wang, X.; Yue, P.; Chan, C.B.; Ye, K.; Ueda, T.; Watanabe-Fukunaga, R.; Fukunaga, R.; Fu, H.; Khuri, F.R.; Sun, S.Y. Inhibition of mammalian target of rapamycin induces phosphatidylinositol 3-kinase-dependent and Mnk-mediated eukaryotic translation initiation factor 4E phosphorylation (2007), Mol. Cell. Biol., 27, 7405-7413.
[Xie 2008] Xie, P.; Williams, D.S.; Atilla-Gokcumen, G.E.; Milk, L.; Xiao, M.; Smalley, K.S.; Herlyn, M.; Meggers, E.; Marmorstein, R. Structure-based design of an Organoruthenium phosphatidyl-inositol-3-kinase inhibitor reveals a switch governing lipid kinase potency and selectivity (2008), ACS Chem. Biol., 3, 305-316.
[Mitchell 2007] Mitchell, C.; Kabolizadeh, P.; Ryan, J.; Roberts, J.D.; Yacoub, A.; Curiel, D.T.; Fisher, P.B.; Hagan, M.P.; Farrell, N.P.; Grant, S.; Dent, P. Low-dose BBR3610 toxicity in colon cancer cells is p53-independent and enhanced by inhibition of epidermal growth factor receptor (ERBB1)-phosphatidyl inositol 3 kinase signaling (2007), Mol. Pharmacol., 72, 704-714.
[Ding 2008] Ding, Y.; Choi, K.J.; Kim, J.H.; Han, X.; Piao, Y.; Jeong, J.H.; Choe, W.; Kang, I.; Ha, J.; Forman, H.J.; Lee, J.; Yoon, K.S.; Kim, S.S. Endogenous hydrogen peroxide regulates glutathione redox via nuclear factor erythroid 2-related factor 2 downstream of phosphatidylinositol 3-kinase during muscle differentiation (2008), Am. J. Pathol., 172, 1529-1541.
[Liu 2010] Liu, H.; Li, H.; Guo, L.; Li, M.; Li, C.; Wang, S.; Jiang, W.; Liu, X.; McNutt, M.A.; Li, G. Mechanisms involved in phosphatidylinositol 3-kinase pathway mediated up-regulation of the mu opioid receptor in lymphocytes (2010), Biochem. Pharmacol., 79, 516-523.
[Batra-Safferling 2009] Batra-Safferling, R.; Granzin, J.; Moedder, S.; Hoffmann, S.; Willbold, D. Structural studies of the phosphatidylinositol 3-kinase (PI3K) SH3 domain in complex with a peptide ligand: role of the anchor residue in ligand binding (2009), Biol. Chem., 391, 33-42.
[Wu 2009] Wu, J.; Ding, W.G.; Matsuura, H.; Tsuji, K.; Zang, W.J.; Horie, M. Inhibitory actions of the phosphatidylinositol 3-kinase inhibitor LY294002 on the human Kv1.5 channel (2009), Br. J. Pharmacol., 156, 377-387.
[Kang 2010] Kang, M.H.; Kim, J.S.; Seo, J.E.; Oh, S.C.; Yoo, Y.A. BMP2 accelerates the motility and invasiveness of gastric cancer cells via activation of the phosphatidylinositol 3-kinase (PI3K)/Akt pathway (2010), Exp. Cell Res., 316, 24-37.
[Rivard 2009] Rivard, N. Phosphatidylinositol 3-kinase: a key regulator in adherens junction formation and function (2009), Front. Biosci., 14, 510-522.
[Kinoshita 2008] Kinoshita, H.; Matsuda, N.; Kaba, H.; Hatakeyama, N.; Azma, T.; Nakahata, K.; Kuroda, Y.; Tange, K.; Iranami, H.; Hatano, Y. Roles of phosphatidylinositol 3-kinase-Akt and NADPH oxidase in adenosine 5-triphosphate-sensitive K+ channel function impaired by high glucose in the human artery (2008), Hypertension, 52, 507-513.
[Wang 2009] Wang, J.; Rajput, A.; Kan, J.L.; Rose, R.; Liu, X.Q.; Kuropatwinski, K.; Hauser, J.; Beko, A.; Dominquez, I.; Sharratt, E.A.; Brattain, L.; Levea, C.; Sun, F.L.; Keane, D.M.; Gibson, N.W.; Brattain, M.G. Knockdown of Ron kinase inhibits mutant phosphatidylinositol 3-kinase and reduces metastasis in human colon carcinoma (2009), J. Biol. Chem., 284, 10912-10922.
[Scholl 2008] Scholl, S.; Bondeva, T.; Liu, Y.; Clement, J.H.; Hoeffken, K.; Wetzker, R. Additive effects of PI3-kinase and MAPK activities on NB4 cell granulocyte differentiation: potential role of phosphatidylinositol 3-kinase gamma (2008), J. Cancer Res. Clin. Oncol., 134, 861-872.
[McLaughlin 2008] McLaughlin, N.J.; Banerjee, A.; Khan, S.Y.; Lieber, J.L.; Kelher, M.R.; Gamboni-Robertson, F.; Sheppard, F.R.; Moore, E.E.; Mierau, G.W.; Elzi, D.J.; Silliman, C.C. Platelet-activating factor-mediated endosome formation causes membrane translocation of p67phox and p40phox that requires recruitment and activation of p38 MAPK, Rab5a, and phosphatidylinositol 3-kinase in human neutrophils (2008), J. Immunol., 180, 8192-8203.
[Lau 2008] Lau, C.; Wang, X.; Song, L.; North, M.; Wiehler, S.; Proud, D.; Chow, C.W. Syk associates with clathrin and mediates phosphatidylinositol 3-kinase activation during human rhinovirus internalization (2008), J. Immunol., 180, 870-880.
[Ayral-Kaloustian 2009] Ayral-Kaloustian, S.; Gu, J.; Lucas, J.; Cinque, M.; Gaydos, C.; Zask, A.; Chaudhary, I.; Wang, J.; Di, L.; Young, M.; Ruppen, M.; Mansour, T.S.; Gibbons, J.J.; Yu, K. Hybrid inhibitors of phosphatidylinositol 3-kinase (PI3K) and the mammalian target of rapamycin (mTOR): design, synthesis, and superior antitumor activity of novel wortmannin-rapamycin conjugates (2009), J. Med. Chem., 53, 452-459.
[Pereira 2008] Pereira, R.I.; Leitner, J.W.; Erickson, C.; Draznin, B. Pioglitazone acutely stimulates adiponectin secretion from mouse and human adipocytes via activation of the phosphatidylinositol 3-kinase (2008), Life Sci., 83, 638-643.
[Itakura 2008] Itakura, E.; Kishi, C.; Inoue, K.; Mizushima, N. Beclin 1 forms two distinct phosphatidylinositol 3-kinase complexes with mammalian Atg14 and UVRAG (2008), Mol. Biol. Cell, 19, 5360-5372.
[Fernandes 2009] Fernandes, A.F.; Bian, Q.; Jiang, J.K.; Thomas, C.J.; Taylor, A.; Pereira, P.; Shang, F. Proteasome inactivation promotes p38 mitogen-activated protein kinase-dependent phosphatidylinositol 3-kinase activation and increases interleukin-8 production in retinal pigment epithelial cells (2009), Mol. Biol. Cell, 20, 3690-3699.
[Hu 2008] Hu, J.; Xia, X.; Cheng, A.; Wang, G.; Luo, X.; Reed, M.F.; Fojo, T.; Oetting, A.; Gong, J.; Yen, P.M. A peptide inhibitor derived from p55PIK phosphatidylinositol 3-kinase regulatory subunit: a novel cancer therapy (2008), Mol. Cancer Ther., 7, 3719-3728.
[Akashi 2009] Akashi, T.; Yamori, T. Proteomic analysis of phosphoproteins sensitive to a phosphatidylinositol 3-kinase inhibitor, ZSTK474, by using SELDI-TOF MS (2009), Proteome Sci., 7, 14.
[Marwick 2010] Marwick, J.A.; Chung, K.F.; Adcock, I.M. Phosphatidylinositol 3-kinase isoforms as targets in respiratory disease (2010), Ther. Adv. Respir. Dis., 2009, 1-16.
[Chan 2009] Chan, G.; Bivins-Smith, E.R.; Smith, M.S.; Yurochko, A.D. NF-kappaB and phosphatidylinositol 3-kinase activity mediates the HCMV-induced atypical M1/M2 polarization of monocytes (2009), Virus Res., 144, 329-333.
[Karam 2012] Karam, M.; Lassarre, C.; Legay, C.; Ricort, J.M. Phosphatidylinositol 3-kinase and protein kinase D1 specifically cooperate to negatively regulate the insulin-like growth factor signaling pathway (2012), Biochim. Biophys. Acta, 1823, 558-569.
[Venkatareddy 2016] Venkatareddy, M.; Verma, R.; Kalinowski, A.; Patel, S.R.; Shisheva, A.; Garg, P. Distinct requirements for vacuolar protein sorting 34 downstream effector phosphatidylinositol 3-phosphate 5-kinase in podocytes versus proximal tubular cells (2016), J. Am. Soc. Nephrol., 27, 2702-2719.
[Backer 2016] Backer, J.M. The intricate regulation and complex functions of the Class III phosphoinositide 3-kinase Vps34 (2016), Biochem. J., 473, 2251-2271 .